Gene cluster studied by experiment.
Organism: Escherichia coli
Genome: HG738867.1, 3086037-3095373
Loci: bcsABZC
Evidence: enzyme activity assay
PMID: 31455320

Genes in order:

BN896_3222 (bcsA), 1-2619 (+): CAZyme, GT2
BN896_3221 (bcsB), 2630-4969 (+): transporter, TC 4.D.3.1.6
BN896_3220 (bcsZ), 4976-6082 (+): CAZyme, GH8
BN896_3219 (bcsC), 6115-9337 (+): transporter, TC 1.B.55.3.1

This is cellulose degradation locus of Escherichia coli (PUL0311).